Mitochondrial long chain fatty acid beta-oxidation
Caenorhabditis elegans pathway, WikiPathways WP448
Classified as: fatty acid beta degradation pathway

Mitochondrial fatty acid β-oxidation (FAO) is crucial in the prodcution of energy, especially during fasting and metabolic stress. Fatty acids (FAs) are oxidized through 4 reaction mechanisms, and this pathway describes the mitochondrial beta-oxidation of dietary long chain fatty acids.

mitochondrial beta-oxidation of dietary long chain fatty acids

Adapted from GenMAPP

How the pathway is wired:
- Long Chain Fatty Acid -> Long chain Acyl-CoA (catalysed by (ACSL2, F37C12.7 (acs-4), Y65B4BL.5 (acs-13), acs-17))
- Long chain Acyl-CoA -> Long chain acyl-carnitine (catalysed by cpt-1)
- Long chain acyl-carnitine -> Long chain acyl-carnitine (catalysed by dif-1)
- Long chain acyl-carnitine -> Long chain Acyl-CoA (catalysed by cpt-2)
- Long chain Acyl-CoA => Trans-Δ²-Enoyl-CoA (catalysed by (T08G2.3, ACADL, ACADS, E04F6.5 (acdh-12)))
- Long chain Acyl-CoA => 2,4 Dienoyl-CoA (catalysed by (T08G2.3, ACADL, ACADS, E04F6.5 (acdh-12)))
- Trans-Δ²-Enoyl-CoA -> 3-L-Hydroxyacyl-CoA (catalysed by EHHADH)
- 3-L-Hydroxyacyl-CoA -> 3-Ketoacyl-CoA (catalysed by (F54C8.1, T08B2.7 (ech-1.2)))
- 3-Ketoacyl-CoA -> Acyl-CoA (n-2) + Acetyl-CoA (catalysed by Y57A10C.6 (daf-22))
- Acyl-CoA (n-2) -> Long chain Acyl-CoA
- 2,4 Dienoyl-CoA -> Cis-Δ³-Enoyl-CoA (catalysed by PECR)
- Cis-Δ³-Enoyl-CoA -> Trans-Δ²-Enoyl-CoA (catalysed by DCI)
- cytosol is linked to cytosol
- mitochondrial matrix is linked to mitochondrial matrix

Members (11): dif-1, cpt-2, T08G2.3, F54C8.1, ech-1.2, cpt-1, acdh-12, acs-4, acs-13, daf-22, acs-17

Compounds: 3-L-Hydroxyacyl-CoA, Acyl-CoA (n-2), Cis-Δ³-Enoyl-CoA, Acetyl-CoA, Long chain Acyl-CoA, Long Chain Fatty Acid, Trans-Δ²-Enoyl-CoA, 2,4 Dienoyl-CoA, Long chain acyl-carnitine, 3-Ketoacyl-CoA

Diagram labels: Acyl-CoA dehydrogenases:; unsaturated; saturated
Notes on components:
- T08B2.7 (ech-1.2): similiar to: ECHA_RAT
References:
- Elle IC et al. (2012) A method for measuring fatty acid oxidation in C. elegans. Worm. PMID 24058820